A KEGG ortholog group

[Reactions catalysed]
N-Acetyldemethylphosphinothricin + Methylcobalamin + S-Adenosyl-L-methionine + H+ + e- <=> N-Acetylphosphinothricin + Cob(II)alamin + 5'-Deoxyadenosine + L-Methionine (R08873)
N-Acetyldemethylphosphinothricin tripeptide + Methylcobalamin + S-Adenosyl-L-methionine + H+ + e- <=> N-Acetylbialaphos + Cob(II)alamin + 5'-Deoxyadenosine + L-Methionine (R08875)
2 S-Adenosyl-L-methionine + N-Acetyldemethylphosphinothricin + Reduced acceptor <=> S-Adenosyl-L-homocysteine + 5'-Deoxyadenosine + L-Methionine + N-Acetylphosphinothricin + Acceptor (R13411)
2 S-Adenosyl-L-methionine + N-Acetyldemethylphosphinothricin tripeptide + Reduced acceptor <=> S-Adenosyl-L-homocysteine + 5'-Deoxyadenosine + L-Methionine + N-Acetylbialaphos + Acceptor (R13413)

[Pathways]
Phosphonate and phosphinate metabolism (map00440)
Biosynthesis of secondary metabolites (map01110)

[Functional classification]
Enzymes > 2. Transferases > 2.1  Transferring one-carbon groups > 2.1.1  Methyltransferases > 2.1.1.326  N-acetyldemethylphosphinothricin P-methyltransferase

The ortholog described above: P-methyltransferase
KEGG ortholog K12914
Symbol: phpK
EC: 2.1.1.326

[Cross-references]
COG: COG1032
GO: 0051994

[References]
Metcalf WW and van der Donk WA. Biosynthesis of phosphonic and phosphinic acid natural products. Annu Rev Biochem 78:65-94 (2009) doi:10.1146/annurev.biochem.78.091707.100215
